Curated chemical-gene interactions, Comparative Toxicogenomics Database (part 1 of 9)
Organism: Rattus norvegicus

The compound results in increased expression of mRNA:
- Abca7, Abi3, Acap1, Ache, Acot7, Acp5, Acsm3, Adgre5, Aff3, Agap2, Aim2, Akna, Aldh18a1, Ankrd44, Aqp8, Arhgap15, Arhgap25, Arhgap30, Arhgap4, Arhgap45, Arhgap9, Arhgdib, Arhgef18, Arl5c, Arpp21, Art2b, Ass1, Atcay, Atp2a3, B3galt5, B3gnt2, B3gnt5, B4galnt1, Bach2, Bank1, Bcl11b, Bid, Bin2, Birc3, Blk, Btg1, Btk, Btla, C1ql2, Cabp4, Calhm6, Capn13, Carmil2, Ccdc88b, Cckbr, Ccl17, Ccl19, Ccl20, Ccl22, Ccl5, Ccr4, Ccr6, Ccr7, Ccr9, Cd180, Cd19, Cd2, CD209, Cd209c, Cd22, Cd226, Cd247, Cd27, Cd28, Cd300le, Cd37, Cd38, Cd3d, Cd3e, Cd3g, Cd40lg, Cd5, Cd53, Cd6, Cd69, Cd72, Cd74, Cd79b, Cd83, Cd8a, Cd8b, Cd96, Cdc42se2, Cfi, Chst3, Ciita, Cited1, Clec4m, Cmah, Cnn2, Cnr2, Col6a5, Coro1a, Cr2, Csk, Ctse, Ctsw, Cxcl13, Cxcr5, Cyb561a3, Cyfip2, Cytip, Dapp1, Ddit4, Def6, Dennd1c, Dennd4b, Dgka, Dnah17, Dnmt3l, Dock8, Dok3, Dusp2, Elf4, Elfn1, Elmo1, Enpp3, Ets1, Evi2b, Evl, Fam107b, Fam169b, Fam3d, Fam78a, Fcer1g, Fcer2, Fcgr2b, Fcho1, Fchsd2, Fcmr, Fcrl1, Fcrl5, Fcrla, Fermt3, Fgd2, Fgd3, Fmnl1, Fmnl3, Foxp3, Fut7, Fxyd5, Fyb1, Galnt6, Ggt7, Gimap4 (PMID 35163327)
- Gimap5, Gimap6, Gimap7, Gimap8, Gimap9, Glycam1, Gmip, Gnaz, Gpr132, Gpr15, Gpr174, Gpr18, Gpr183, Gpr65, Gpr83, Grap, Grap2, Grem1, Grk6, Gvin1, Gzmk, Havcr1, Hcls1, Hcst, Hvcn1, Icos, Igh-6, IGHM, Ikzf1, Ikzf3, Il12b, Il13ra2, Il16, Il1r2, Il21r, Il22ra2, Il27ra, Il2ra, Il2rb, Il2rg, Il4i1, Inpp4b, Inpp5d, Irf8, Itga4, Itgal, Itgb2, Itgb7, Itk, Jakmip1, Kcnab2, Kcnip2, Kcnj10, Kcnj5, Kif21b, Klhl14, Klhl6, Klrk1, Lamp3, Laptm5, Lat, Lax1, Lck, Lcp1, Lcp2, Lef1, Lhx8, Limd2, Lingo4, Lpxn, Irag2, Lta, Ltb, Ly6k, Ly75, Ly9, Lyz2, Malt1, Map4k1, Marco, Mcoln2, Mfng, Mmp9, Mn1, Mob3a, Moxd1, Ms4a1, Ms4a14, Ms4a4c, Mthfd2, Myo1g, Mzb1, Naip6, Napsa, Ncf1, Nckap1l, Neurl3, Nfatc1, Nfkbia, Nfkbie, Nlrc3, Nlrc5, Nlrp10, Nphs1, Omd, P2ry10, Pacsin1, Padi2, Parvg, Pax5, Pcdh15, Pcsk2, Pdcd1, Pdcd1lg2, Pde6h, Pglyrp2, Pik3ap1, Pik3cd, Pik3cg, Pik3r5, Pim2, Piwil4, Pla2g2a, Pla2g4d, Plcg2, Plek, Plekha2, Plekhg4, Pls1, Plxnc1, Podnl1, Pou2af1, Pou2f2, Ppp1r16b, Ppp1r18, Prex1, Prf1, Prg2, Prkcb, Prkcq, Prkd2, Prss39, Psd4, Pstpip1, Ptp4a3, Ptpn22, Ptpn6, Ptpn7, Ptprc, Ptprcap (PMID 35163327)
- Rab3ip, Rac2, Rasa3, Rasal3, Rasgrp1, Rasgrp2, Rassf5, Rcsd1, Rel, Relt, RGD1559575, Rgs14, Rgs19, Rhof, Rhoh, Rinl, Ripor2, Rpusd2, RT1-Ba, RT1-Da, RT1-Db1, RT1-DOa, RT1-DOb, RT1-Ha, Rubcnl, Runx3, S100a5, S1pr4, Samhd1, Samsn1, Sash3, Satb1, Scml4, Scn10a, Sell, Selplg, Sema7a, Sh2d1a, Sh2d2a, Siglec1, Siglecg, Sipa1, Sirpb3, Sit1, Skap1, Sla, Slamf1, Slamf6, Slc16a6, Slc2a6, Slc38a1, Slc7a11, Slc7a7, Slc9a7, Slco5a1, Slpi, Smap2, Snx20, Spib, Spn, Srpk3, Sstr3, St8sia1, Stab2, Stap1, Stk10, Stk17b, Stk4, Susd3, Syk, Tagap, Tbc1d10c, Tcf7, Themis, Tlr12, Tlr9, Tmc8, Tmem131l, Tmem150b, Tmem154, Tmem156, Sting1, Tmem273, Tmem71, Tnfrsf13b, Tnfrsf13c, Tnfrsf14, Tnfrsf4, Tnfsf8, Tnn, Tor4a, Tox, Tox2, Tpmt, Traf1, Traf3ip3, Trat1, Trbv1, Treml2, Trib2, Trim30c, Trpm2, Trpm6, Trpv3, Tspan32, Ttpal, Txk, Ubash3a, Unc13d, Usp44, Vav1, Vsx1, Was, Wdfy4, Ccn6, Wnt11, Xkrx, Zap70, Zbtb40, Zc3h12d (PMID 35163327)

The compound results in decreased expression of mRNA:
- Ablim2, Abo3, Abra, Acan, Ache, Acod1, Acsl6, Acta1, Actbl2, Actn2, Actn3, Adamts20, Adora2b, Adss1, Agbl1, Agl, Akap6, Aldh1a1, Aldoa, Alpk2, Alpk3, Amotl1, Ampd1, Ank1, Ankrd23, Ano5, Anxa10, Apobec2, Apol9a, Aqp4, Art1, Art5, Arx, Asb10, Asb11, Asb12, Asb14, Asb15, Asb16, Asb2, Asb5, Atp1b2, Atp1b4, Atp2b3, Bin1, C1qtnf3, C8h3orf18, Cacna1s, Cacnb1, Cacng1, Cacng6, Camk2a, Camk2b, Cand2, Cap2, Capn3, Ca14, Casq1, Cav3, Cavin4, Ccng1, Cd177, Cdkn1c, Cdnf, Cfl2, Chrnb1, Ckm, Ckmt2, Clcn1, Cldn1, Cmya5, Cnfn, Cntf, Col24a1, Col27a1, Colec10, Coro6, Cox6a2, Cox8b, Cpt1b, Crnn, Cryab, Csap1, Csrp3, Ctxn3, Cyp21a1, Dcun1d2, Ddit4l, Des, Dhrs7c, Dhx58, Dlx3, Dmpk, Dnajb5, Dok5, Dok7, Dsc1, Dsg1, Dsg4, Dusp29, Eef1a2, Elovl3, Eno3, Eya1, Faim, Fam184b, Fbp1, Fbp2, Fbxo40, Fcamr, Fhl1, Fhl3, Fitm1, Flnc, Foxn1, Fsd2, Fzd9, Gapdh, Glb1l2, Gmpr, Gns, Golga7b, Gsdma, Hhatl, Hjv, Hmgb3, Hrc, Hsd3b3, Hspa1l, Hspb3, Hspb6, Hspb7, Il1rn, Il20rb, Irf7, Isl1, Itgb1bp2, Itm2a, Jph1, Jph2, Jsrp1, Kcna7, Kcnc4, Kcnj12, Kcnma1, Kctd14, Klhdc8a, Klhl30, Klhl31, Klhl33 (PMID 35163327)
- Klhl38, Klhl40, Klhl41, Klk7, Krt25, Krt26, Krt27, Krt28, Krt31, Krt32, Krt34, Krt35, Krt40, Krt71, Krt72, Krt73, Krt75, Krt81, Krt82, Krt83, Krt85, Krt86, Krtap11-1, Krtap13-1, Krtap14, Krtap1-5, Krtap15-1, Krtap16-1, Krtap16-5, Krtap17-1, Krtap2-1, Krtap2-4, Krtap24-1, Krtap26-1, Krtap3-1, Krtap31-1, Krtap3-2, Krtap3-3, Krtap4-3, Krtap7-1, Krtap8-1, Ky, Lbhd2, Lbx1, Ldb3, Ldha, Lgi2, Lhx2, Lipm, Lmod3, Lnpk, Lrrc14b, Lrrc2, Lrrc20, Lrrc30, Lrrc38, Lrrc39, Lsmem1, Lynx1, Lypd5, Mafa, Masp1, Mast4, Mb, Mc5r, Mchr1, Mef2c, Mlf1, Mlip, Mstn, Mt4, Mtcl1, Mx2, Myadml2, Mybpc1, Mybpc2, Mybph, Myf6, Myh2, Myl1, Mylk2, Mylk4, Myl11, Myo18b, Myod1, Myog, Myom1, Myom2, Myom3, Myoz1, Myoz2, Myoz3, Mypn, Neb, Neurl1, Nexn, Nmrk2, Nppc, Nrap, Nt5c1a, Oas1a, Oas1f, Oasl, Obscn, P2rx6, Padi3, Pde4d, Pde4dip, Pdlim3, Perm1, Pfkm, Pgam2, Pgm1, Phka1, Phkg1, Phospho1, Pitx1, Pitx2, Pkia, Pkm, Plcd4, Plpp7, Popdc3, Postn, Ppm1j, Ppp1r1a, Ppp1r27, Ppp1r3a, Ppp1r3c, Prdm9, Prkab2, Prkag3, Prkcq, Prr9, Psors1c2, Ptp4a3, Pvalb, Pygm, Rasl10b, Rasl11b, Rbfox1, Rbm20, Rbm24, Reep1, Rpl3l, RT1-T24-3, Rtn2, Rtp4, Rxfp2, Ryr1 (PMID 35163327)
- S100a3, Sbk2, Scn4b, Scx, Sec1, Sel1l3, Sgca, Sh3bgr, Shisa4, Six1, Six4, Skint10, Slc16a3, Slc25a4, Slc38a4, Slc8a3, Sln, Smco1, Smpx, Smtnl1, Smtnl2, Smyd1, Sprr1a, Spsb2, Srl, Srpk3, Srpx2, Stac3, Styxl2, Sync, Synm, Synpo2l, Sypl2, Tceal5, Tceal7, Tchh, Them5, Tmem233, Tmem38a, Tmem52, Tmod1, Tmod4, Tnc, Tnfaip3, Tnfrsf12a, Tnnc2, Tnni1, Tnni2, Tnnt1, Tnnt3, Tpm1, Tpm2, Trdn, Trim54, Trim55, Trim63, Trim72, Tuba4a, Tuba8, Txlnb, Unc45b, Upk3a, Usp13, Vash2, Vgll2, Vsig8, Xirp1, Xirp2, Yipf7, Zmiz2, Zmynd15 (PMID 35163327)

The compound affects the expression of mRNA:
- Crlf3, Cxcr4, Rbm38, Tnfsf11 (PMID 35163327)

The compound binds to protein:
- Esr1, Esr2 (PMID 19913605)
- Afp (PMID 25349334)

The compound affects the expression of protein:
- Pgr (PMID 35163327)

The compound results in decreased expression of protein alternative form:
- Ptma (PMID 10606005)

Interactions in context:
- [the compound co-treated with perfluorooctanoic acid] results in decreased expression of AACS mRNA (PMID 35163327)
- [the compound co-treated with perfluorooctanoic acid] results in increased expression of ABCA8 mRNA (PMID 35163327)
- [the compound co-treated with perfluorooctanoic acid] results in increased expression of ABCB11 mRNA (PMID 35163327)
- [the compound co-treated with perfluorooctanoic acid] results in increased expression of ABCC9 mRNA (PMID 35163327)
- [the compound co-treated with perfluorooctanoic acid] results in increased expression of ABCD2 mRNA (PMID 35163327)
- [the compound co-treated with perfluorooctanoic acid] results in increased expression of ABCG1 mRNA (PMID 35163327)
- [the compound co-treated with perfluorooctanoic acid] results in decreased expression of ABCG2 mRNA (PMID 35163327)
- [the compound co-treated with perfluorooctanoic acid] results in decreased expression of ABCG5 mRNA (PMID 35163327)
- [the compound co-treated with perfluorooctanoic acid] results in increased expression of ABHD15 mRNA (PMID 35163327)
- [the compound co-treated with perfluorooctanoic acid] results in increased expression of ABHD17B mRNA (PMID 35163327)
- [the compound co-treated with perfluorooctanoic acid] results in decreased expression of ABLIM2 mRNA (PMID 35163327)
- [the compound co-treated with perfluorooctanoic acid] results in decreased expression of ABRA mRNA (PMID 35163327)
- [the compound co-treated with perfluorooctanoic acid] results in decreased expression of ABTB2 mRNA (PMID 35163327)
- [the compound co-treated with perfluorooctanoic acid] results in decreased expression of ACACB mRNA (PMID 35163327)
- [the compound co-treated with perfluorooctanoic acid] results in decreased expression of ACAN mRNA (PMID 35163327)
- [the compound co-treated with perfluorooctanoic acid] results in increased expression of ACAP3 mRNA (PMID 35163327)
- [the compound co-treated with perfluorooctanoic acid] results in decreased expression of ACHE mRNA (PMID 35163327)
- [the compound co-treated with perfluorooctanoic acid] results in increased expression of ACKR4 mRNA (PMID 35163327)
- [the compound co-treated with perfluorooctanoic acid] results in decreased expression of ACPP mRNA (PMID 35163327)
- [the compound co-treated with perfluorooctanoic acid] results in decreased expression of ACRBP mRNA (PMID 35163327)
- [the compound co-treated with perfluorooctanoic acid] results in decreased expression of ACSBG1 mRNA (PMID 35163327)
- [the compound co-treated with perfluorooctanoic acid] results in increased expression of ACSBG2 mRNA (PMID 35163327)
- [the compound co-treated with perfluorooctanoic acid] results in increased expression of ACSL1 mRNA (PMID 35163327)
- [the compound co-treated with perfluorooctanoic acid] results in decreased expression of ACSL6 mRNA (PMID 35163327)
- [the compound co-treated with perfluorooctanoic acid] results in decreased expression of ACSM3 mRNA (PMID 35163327)
- [the compound co-treated with perfluorooctanoic acid] results in increased expression of ACSM3 mRNA (PMID 35163327)
- [the compound co-treated with perfluorooctanoic acid] results in increased expression of ACSS2 mRNA (PMID 35163327)
- [the compound co-treated with perfluorooctanoic acid] results in decreased expression of ACTA1 mRNA (PMID 35163327)
- [the compound co-treated with perfluorooctanoic acid] results in decreased expression of ACTA2 mRNA (PMID 35163327)
- [the compound co-treated with perfluorooctanoic acid] results in increased expression of ACTA2 mRNA (PMID 35163327)
- [the compound co-treated with perfluorooctanoic acid] results in decreased expression of ACTBL2 mRNA (PMID 35163327)
- [the compound co-treated with perfluorooctanoic acid] results in decreased expression of ACTC1 mRNA (PMID 35163327)
- [the compound co-treated with perfluorooctanoic acid] results in decreased expression of ACTN2 mRNA (PMID 35163327)
- [the compound co-treated with perfluorooctanoic acid] results in decreased expression of ACTN3 mRNA (PMID 35163327)
- [the compound co-treated with perfluorooctanoic acid] results in increased expression of ACVRL1 mRNA (PMID 35163327)
- [the compound co-treated with perfluorooctanoic acid] results in increased expression of ACYP2 mRNA (PMID 35163327)
- [the compound co-treated with perfluorooctanoic acid] results in increased expression of ADA mRNA (PMID 35163327)
- [the compound co-treated with perfluorooctanoic acid] results in increased expression of ADAMTS14 mRNA (PMID 35163327)
- [the compound co-treated with perfluorooctanoic acid] results in increased expression of ADAMTS16 mRNA (PMID 35163327)
- [the compound co-treated with perfluorooctanoic acid] results in decreased expression of ADAMTS19 mRNA (PMID 35163327)
- [the compound co-treated with perfluorooctanoic acid] results in increased expression of ADAMTS5 mRNA (PMID 35163327)
- [the compound co-treated with perfluorooctanoic acid] results in decreased expression of ADAMTS8 mRNA (PMID 35163327)
- [the compound co-treated with perfluorooctanoic acid] results in decreased expression of ADAMTSL5 mRNA (PMID 35163327)
- [the compound co-treated with perfluorooctanoic acid] results in increased expression of ADARB1 mRNA (PMID 35163327)
- [the compound co-treated with perfluorooctanoic acid] results in decreased expression of ADCY2 mRNA (PMID 35163327)
- [the compound co-treated with perfluorooctanoic acid] results in increased expression of ADCY2 mRNA (PMID 35163327)
- [the compound co-treated with perfluorooctanoic acid] results in increased expression of ADCY3 mRNA (PMID 35163327)
- [the compound co-treated with perfluorooctanoic acid] results in increased expression of ADCY5 mRNA (PMID 35163327)
- [the compound co-treated with perfluorooctanoic acid] results in decreased expression of ADCY8 mRNA (PMID 35163327)
- [the compound co-treated with perfluorooctanoic acid] results in decreased expression of ADCYAP1R1 mRNA (PMID 35163327)
- [the compound co-treated with perfluorooctanoic acid] results in decreased expression of ADGB mRNA (PMID 35163327)
- [the compound co-treated with perfluorooctanoic acid] results in decreased expression of ADGRA3 mRNA (PMID 35163327)
- [the compound co-treated with perfluorooctanoic acid] results in increased expression of ADGRE5 mRNA (PMID 35163327)
- [the compound co-treated with perfluorooctanoic acid] results in decreased expression of ADGRF4 mRNA (PMID 35163327)
- [the compound co-treated with perfluorooctanoic acid] results in decreased expression of ADGRG3 mRNA (PMID 35163327)
- [the compound co-treated with perfluorooctanoic acid] results in decreased expression of ADGRG7 mRNA (PMID 35163327)
- [the compound co-treated with perfluorooctanoic acid] results in decreased expression of ADGRL3 mRNA (PMID 35163327)
- [the compound co-treated with perfluorooctanoic acid] results in increased expression of ADH6 mRNA (PMID 35163327)
- [the compound co-treated with perfluorooctanoic acid] results in increased expression of ADIG mRNA (PMID 35163327)
- [the compound co-treated with perfluorooctanoic acid] results in increased expression of ADIPOQ mRNA (PMID 35163327)
- [the compound co-treated with perfluorooctanoic acid] results in increased expression of ADORA1 mRNA (PMID 35163327)
- [the compound co-treated with perfluorooctanoic acid] results in decreased expression of ADORA2B mRNA (PMID 35163327)
- [the compound co-treated with perfluorooctanoic acid] results in decreased expression of ADPRHL1 mRNA (PMID 35163327)
- [the compound co-treated with perfluorooctanoic acid] results in decreased expression of ADRA1A mRNA (PMID 35163327)
- [the compound co-treated with perfluorooctanoic acid] results in increased expression of ADRA1D mRNA (PMID 35163327)
- [the compound co-treated with perfluorooctanoic acid] results in increased expression of ADRA2B mRNA (PMID 35163327)
- [the compound co-treated with perfluorooctanoic acid] results in increased expression of ADRA2C mRNA (PMID 35163327)
- [the compound co-treated with perfluorooctanoic acid] results in decreased expression of ADSSL1 mRNA (PMID 35163327)
- [the compound co-treated with perfluorooctanoic acid] results in increased expression of AFF3 mRNA (PMID 35163327)
- [the compound co-treated with perfluorooctanoic acid] results in decreased expression of AGBL1 mRNA (PMID 35163327)
- [the compound co-treated with perfluorooctanoic acid] results in increased expression of AGBL2 mRNA (PMID 35163327)
- [the compound co-treated with perfluorooctanoic acid] results in decreased expression of AGBL5 mRNA (PMID 35163327)
- [the compound co-treated with perfluorooctanoic acid] results in increased expression of AGER mRNA (PMID 35163327)
- [the compound co-treated with perfluorooctanoic acid] results in decreased expression of AGL mRNA (PMID 35163327)
- [the compound co-treated with perfluorooctanoic acid] results in increased expression of AGMO mRNA (PMID 35163327)
- [the compound co-treated with perfluorooctanoic acid] results in increased expression of AGPAT2 mRNA (PMID 35163327)
- [the compound co-treated with perfluorooctanoic acid] results in increased expression of AGT mRNA (PMID 35163327)
- [the compound co-treated with perfluorooctanoic acid] results in decreased expression of AGTPBP1 mRNA (PMID 35163327)
- [the compound co-treated with perfluorooctanoic acid] results in increased expression of AIF1 mRNA (PMID 35163327)
- [the compound co-treated with perfluorooctanoic acid] results in increased expression of AIF1L mRNA (PMID 35163327)
- [the compound co-treated with perfluorooctanoic acid] results in increased expression of AIM2 mRNA (PMID 35163327)
- [the compound co-treated with perfluorooctanoic acid] results in increased expression of AK2 mRNA (PMID 35163327)
- [the compound co-treated with perfluorooctanoic acid] results in decreased expression of AK4 mRNA (PMID 35163327)
- [the compound co-treated with perfluorooctanoic acid] results in decreased expression of AKAP5 mRNA (PMID 35163327)
- [the compound co-treated with perfluorooctanoic acid] results in decreased expression of AKAP6 mRNA (PMID 35163327)
- [the compound co-treated with perfluorooctanoic acid] results in increased expression of AKR1B1 mRNA (PMID 35163327)
- [the compound co-treated with perfluorooctanoic acid] results in decreased expression of AKR1B7 mRNA (PMID 35163327)
- [the compound co-treated with perfluorooctanoic acid] results in increased expression of AKR1C14 mRNA (PMID 35163327)
- [the compound co-treated with perfluorooctanoic acid] results in increased expression of AKR1C3 mRNA (PMID 35163327)
- [the compound co-treated with perfluorooctanoic acid] results in increased expression of AKR1C8 mRNA (PMID 35163327)
- [the compound co-treated with perfluorooctanoic acid] results in increased expression of AKR1E2 mRNA (PMID 35163327)
- [the compound co-treated with perfluorooctanoic acid] results in decreased expression of ALCAM mRNA (PMID 35163327)
- [the compound co-treated with perfluorooctanoic acid] results in increased expression of ALDH18A1 mRNA (PMID 35163327)
- [the compound co-treated with perfluorooctanoic acid] results in decreased expression of ALDH1A1 mRNA (PMID 35163327)
- [the compound co-treated with perfluorooctanoic acid] results in decreased expression of ALDH3A1 mRNA (PMID 35163327)
- [the compound co-treated with perfluorooctanoic acid] results in decreased expression of ALDH5A1 mRNA (PMID 35163327)
- [the compound co-treated with perfluorooctanoic acid] results in decreased expression of ALDOA mRNA (PMID 35163327)
- [the compound co-treated with perfluorooctanoic acid] results in increased expression of ALDOA mRNA (PMID 35163327)
- [the compound co-treated with perfluorooctanoic acid] results in decreased expression of ALKBH8 mRNA (PMID 35163327)
- [the compound co-treated with perfluorooctanoic acid] results in decreased expression of ALOXE3 mRNA (PMID 35163327)
- [the compound co-treated with perfluorooctanoic acid] results in decreased expression of ALPK2 mRNA (PMID 35163327)
- [the compound co-treated with perfluorooctanoic acid] results in decreased expression of ALPK3 mRNA (PMID 35163327)
- [the compound co-treated with perfluorooctanoic acid] results in decreased expression of ALPL mRNA (PMID 35163327)
- [the compound co-treated with perfluorooctanoic acid] results in increased expression of ALPL mRNA (PMID 35163327)
- [the compound co-treated with perfluorooctanoic acid] results in decreased expression of ALX3 mRNA (PMID 35163327)
- [the compound co-treated with perfluorooctanoic acid] results in decreased expression of ALX4 mRNA (PMID 35163327)
- [the compound co-treated with perfluorooctanoic acid] results in decreased expression of AMOT mRNA (PMID 35163327)
- [the compound co-treated with perfluorooctanoic acid] results in increased expression of AMOTL2 mRNA (PMID 35163327)
- [the compound co-treated with perfluorooctanoic acid] results in decreased expression of AMPD1 mRNA (PMID 35163327)
- [the compound co-treated with perfluorooctanoic acid] results in decreased expression of AMPD3 mRNA (PMID 35163327)
- [the compound co-treated with perfluorooctanoic acid] results in increased expression of AMZ1 mRNA (PMID 35163327)
- [the compound co-treated with perfluorooctanoic acid] results in increased expression of ANG2 mRNA (PMID 35163327)
- [the compound co-treated with perfluorooctanoic acid] results in increased expression of ANGPT4 mRNA (PMID 35163327)
- [the compound co-treated with perfluorooctanoic acid] results in decreased expression of ANK1 mRNA (PMID 35163327)
- [the compound co-treated with perfluorooctanoic acid] results in decreased expression of ANK3 mRNA (PMID 35163327)
- [the compound co-treated with perfluorooctanoic acid] results in decreased expression of ANKRD23 mRNA (PMID 35163327)
- [the compound co-treated with perfluorooctanoic acid] results in decreased expression of ANO1 mRNA (PMID 35163327)
- [the compound co-treated with perfluorooctanoic acid] results in increased expression of ANO10 mRNA (PMID 35163327)
- [the compound co-treated with perfluorooctanoic acid] results in decreased expression of ANO3 mRNA (PMID 35163327)
- [the compound co-treated with perfluorooctanoic acid] results in decreased expression of ANO5 mRNA (PMID 35163327)
- [the compound co-treated with perfluorooctanoic acid] results in decreased expression of ANO9 mRNA (PMID 35163327)
- [the compound co-treated with perfluorooctanoic acid] results in decreased expression of ANXA10 mRNA (PMID 35163327)
- [the compound co-treated with perfluorooctanoic acid] results in increased expression of ANXA3 mRNA (PMID 35163327)
- [the compound co-treated with perfluorooctanoic acid] results in increased expression of ANXA8 mRNA (PMID 35163327)
- [the compound co-treated with perfluorooctanoic acid] results in increased expression of AOC3 mRNA (PMID 35163327)
- [the compound co-treated with perfluorooctanoic acid] results in decreased expression of AP1S3 mRNA (PMID 35163327)
- [the compound co-treated with perfluorooctanoic acid] results in increased expression of AP3B2 mRNA (PMID 35163327)
- [the compound co-treated with perfluorooctanoic acid] results in increased expression of APCDD1 mRNA (PMID 35163327)
- [the compound co-treated with perfluorooctanoic acid] results in decreased expression of APH1B mRNA (PMID 35163327)
- [the compound co-treated with perfluorooctanoic acid] results in increased expression of APLNR mRNA (PMID 35163327)
- [the compound co-treated with perfluorooctanoic acid] results in increased expression of APMAP mRNA (PMID 35163327)
- [the compound co-treated with perfluorooctanoic acid] results in decreased expression of APOBEC2 mRNA (PMID 35163327)
- [the compound co-treated with perfluorooctanoic acid] results in increased expression of APOC3 mRNA (PMID 35163327)
- [the compound co-treated with perfluorooctanoic acid] results in increased expression of APOD mRNA (PMID 35163327)
- [the compound co-treated with perfluorooctanoic acid] results in decreased expression of APOO mRNA (PMID 35163327)
- [the compound co-treated with perfluorooctanoic acid] results in decreased expression of AQP4 mRNA (PMID 35163327)
- [the compound co-treated with perfluorooctanoic acid] results in increased expression of AQP7 mRNA (PMID 35163327)
- [the compound co-treated with perfluorooctanoic acid] results in decreased expression of ARAP2 mRNA (PMID 35163327)
- [the compound co-treated with perfluorooctanoic acid] results in increased expression of ARF2 mRNA (PMID 35163327)
- [the compound co-treated with perfluorooctanoic acid] results in decreased expression of ARHGAP39 mRNA (PMID 35163327)
- [the compound co-treated with perfluorooctanoic acid] results in decreased expression of ARHGAP42 mRNA (PMID 35163327)
- [the compound co-treated with perfluorooctanoic acid] results in decreased expression of ARHGAP44 mRNA (PMID 35163327)
- [the compound co-treated with perfluorooctanoic acid] results in decreased expression of ARHGEF19 mRNA (PMID 35163327)
- [the compound co-treated with perfluorooctanoic acid] results in increased expression of ARHGEF2 mRNA (PMID 35163327)
- [the compound co-treated with perfluorooctanoic acid] results in decreased expression of ARHGEF26 mRNA (PMID 35163327)
- [the compound co-treated with perfluorooctanoic acid] results in decreased expression of ARHGEF4 mRNA (PMID 35163327)
- [the compound co-treated with perfluorooctanoic acid] results in decreased expression of ARHGEF5 mRNA (PMID 35163327)
- [the compound co-treated with perfluorooctanoic acid] results in increased expression of ARID5A mRNA (PMID 35163327)
- [the compound co-treated with perfluorooctanoic acid] results in decreased expression of ARL4A mRNA (PMID 35163327)
- [the compound co-treated with perfluorooctanoic acid] results in decreased expression of ARNT2 mRNA (PMID 35163327)
- [the compound co-treated with perfluorooctanoic acid] results in decreased expression of ARNTL mRNA (PMID 35163327)
- [the compound co-treated with perfluorooctanoic acid] results in decreased expression of ARPP21 mRNA (PMID 35163327)
- [the compound co-treated with perfluorooctanoic acid] results in decreased expression of ART1 mRNA (PMID 35163327)
- [the compound co-treated with perfluorooctanoic acid] results in increased expression of ART3 mRNA (PMID 35163327)
- [the compound co-treated with perfluorooctanoic acid] results in decreased expression of ART5 mRNA (PMID 35163327)
- [the compound co-treated with perfluorooctanoic acid] results in decreased expression of ARX mRNA (PMID 35163327)
- [the compound co-treated with perfluorooctanoic acid] results in increased expression of ASAH2 mRNA (PMID 35163327)
- [the compound co-treated with perfluorooctanoic acid] results in decreased expression of ASB10 mRNA (PMID 35163327)
- [the compound co-treated with perfluorooctanoic acid] results in decreased expression of ASB11 mRNA (PMID 35163327)
- [the compound co-treated with perfluorooctanoic acid] results in decreased expression of ASB12 mRNA (PMID 35163327)
- [the compound co-treated with perfluorooctanoic acid] results in decreased expression of ASB14 mRNA (PMID 35163327)
- [the compound co-treated with perfluorooctanoic acid] results in decreased expression of ASB15 mRNA (PMID 35163327)
- [the compound co-treated with perfluorooctanoic acid] results in decreased expression of ASB16 mRNA (PMID 35163327)
- [the compound co-treated with perfluorooctanoic acid] results in decreased expression of ASB18 mRNA (PMID 35163327)
- [the compound co-treated with perfluorooctanoic acid] results in decreased expression of ASB2 mRNA (PMID 35163327)
- [the compound co-treated with perfluorooctanoic acid] results in decreased expression of ASB5 mRNA (PMID 35163327)
- [the compound co-treated with perfluorooctanoic acid] affects the expression of ASCL2 mRNA (PMID 35163327)
- [the compound co-treated with perfluorooctanoic acid] results in increased expression of ASPA mRNA (PMID 35163327)
- [the compound co-treated with perfluorooctanoic acid] results in decreased expression of ASPH mRNA (PMID 35163327)
- [the compound co-treated with perfluorooctanoic acid] results in decreased expression of ASPN mRNA (PMID 35163327)
- [the compound co-treated with perfluorooctanoic acid] results in increased expression of ASRGL1 mRNA (PMID 35163327)
- [the compound co-treated with perfluorooctanoic acid] affects the expression of ASS1 mRNA (PMID 35163327)
- [the compound co-treated with perfluorooctanoic acid] results in decreased expression of ASXL3 mRNA (PMID 35163327)
- [the compound co-treated with perfluorooctanoic acid] results in increased expression of ATAT1 mRNA (PMID 35163327)
- [the compound co-treated with perfluorooctanoic acid] results in decreased expression of ATP13A4 mRNA (PMID 35163327)

Compound: Zeranol (MeSH D015029)
